SynGO synapse annotation of Grm1
GO-CAM causal activity model. Organism: Rattus norvegicus.
Rationale: Location: Peri- and Extrasynaptic location of mGluR1a Detected by a Particulate lmmunomarker Technique: They used a high resolution immunometal method that produces silver particles on a gold core, in three different immunocytochemical techniques. These included preembedding experiments on thick sections, reaction on frozen ultrathin sections, and postembedding reaction on ultrathin sections obtained from Lowicryl-embedded tissue. The use of these combined techniques allowed the precise localization of mGluR1a at the membrane of immunoreactive cells. Results were obtained from the hippocampus (Figure 4) and cerebellum (Figure 5; Figure 6; Figure 7) Results: 1) The most striking result of the present study is that immunoreactivity for mGluR1a is not found in the main body of the postsynaptic density, but is concentrated in the postsynaptic membrane at the periphery of synaptic junctions. 2) Their results demonstrate a high concentration of receptor close to the transmitter release site, but not in the main body of the synaptic junction. An identical localization of the receptor was found with three different techniques. 3) An antiserum to mGluR1a labeled a 160 kd protein in immunoblots of membranes derived from rat brain or cells transfected with mGluR1a. lmmunoreactivity for mGluR1 a was present in discrete subpopulations of neurons. (Table 1) 21/11/2017 Pim - Based on the known transmembrane topology of the protein, the "integral component of ... membrane" term was chosen.. Experimental description: Ten adult female or male rats (100-400g) were deeply anesthetized with sodium pentobarbital (150mg/kg,i.p.). They were perfused through the aorta with NaCl solution (0.9%, 1 min) followed by ice-cold fixative containing 4% paraformaldehyde, 0.025%-0.1% glutaraldehyde, and approximately 0.2% picric acid (Somogyi and Takagi, 1982) made up in 0.1 M phosphate buffer (PB, pH 7.2), for 30 min.
Gene products: Grm1

Annotated activities:
1. activity of Grm1 [electron microscopy, immunodetection assay: PMID 8104433]
   occurs in: postsynaptic membrane (part of cerebellum) [PMID 8104433]
2. activity of Grm1 [electron microscopy, immunodetection assay: PMID 8104433]
   occurs in: postsynaptic membrane (part of hippocampal formation) [PMID 8104433]